Reaction: Periplasmic O antigen group O:7 polysaccharide with a long chain length (25 repeat units) (MNXM1092408) + 24 undecaprenyl diphosphate (MNXM1364680) = 25 Cytoplasmic O antigen group O:7 repeat unit on undecaprenyl diphosphate carrier (MNXM1094392)
Not balanced or not checked.

The same reaction in each source database:
- BiGG: 24 Undecaprenyl diphosphate + Periplasmic O antigen group O:7 polysaccharide with a long chain length (25 repeat units) = 25 Cytoplasmic O antigen group O:7 repeat unit on undecaprenyl diphosphate carrier

Names: O-antigen group O:7 polymerase yielding a long O antigen chain length (25 repeat units)

Source identifiers: BiGG OA7PL
MetaNetX MNXR160110
